MNXR120077: molybdenum cofactor guanylyltransferase

Reaction: Mo-molybdopterin (MNXM1104368) + ATP (MNXM3) = diphosphate (MNXM11) + adenylyl molybdenum cofactor (MNXM531633)
Not balanced or not checked.
EC numbers: 2.7.7.77 (molybdenum cofactor guanylyltransferase)

The same reaction in each source database:
- MetaCyc RXN-16427: MoO2-molybdopterin cofactor + ATP + H+ => adenylyl molybdenum cofactor + diphosphate
- ModelSEED rxn46026: ATP + Molybdoenzyme molybdenum cofactor = PPi + MAD
